Pathway figure: Signalling pathway that mediates TRPA1-dependent PMA induced by GTN
Paper: TRPA1/NOX in the soma of trigeminal ganglion neurons mediates migraine-related pain of glyceryl trinitrate in mice. Ilaria Maddalena Marone, et al. Brain. 2018 Aug;141(8):2312-2328. PMC6061846, F8
Automatic matches of the figure's words to Homo sapiens gene names (unchecked): ALDH2, NOX1, TRPA1

Caption: Signalling pathway that mediates TRPA1-dependent PMA induced by GTN. (1) Systemic GTN is converted to NO by ALDH2 at sites distant to the trigeminal ganglion. (2) NO produces via TRPA1- and CGRP-independent mechanisms a rapid and transient increase in periorbital blood flow. (3) NO also targets TRPA1 in the soma of trigeminal ganglion neurons to evoke a Ca2+-dependent NOX1/NOX2 activation, thereby increasing reactive oxygen (H2O2) and carbonylic (4-HNE) species. (4) H2O2 and 4-HNE by an apparently autocrine pathway in trigeminal ganglion neurons sustain periorbital mechanical allodynia. (5) Activation of the NO/TRPA1/NOX pathway in the soma of trigeminal ganglion neurons could possibly (?) generate antidromically-propagated action potentials, which ultimately invade cutaneous nerve terminals to promote local CGRP release that partially contributes to PMA. Glyceryl trinitrate administration causes prolonged mechanical allodynia in rodents, which correlates temporally with delayed migraine attacks in patients. Marone et al. show that the allodynia is mediated by TRPA1 activation in cell bodies of trigeminal neurons and ensuing oxidative stress. This neuronal pathway may be of relevance to migraine-like headaches.
